Curated chemical-gene interactions, Comparative Toxicogenomics Database
Organism: Homo sapiens

The compound results in decreased activity of protein:
- DIO1, DIO2, DIO3 (PMID 30561685)

Compound: hexachlorocyclopentadiene (MeSH C016488)
